Glycocholic Acid
Rattus norvegicus, Comparative Toxicogenomics Database, MeSH D006000

Effects on cell and tissue processes:
- [Cholic Acid affects bile acid metabolic process] which results in increased abundance of Glycocholic Acid, in Jejunum, Gastrointestinal Contents (PMID 35584729)
- [Cholic Acid affects bile acid metabolic process] which results in increased abundance of Glycocholic Acid, in Ileum, Gastrointestinal Contents (PMID 35584729)
- [Isoniazid results in increased bile acid metabolic process] which affects the abundance of Glycocholic Acid, in Liver (PMID 32673658)
- [Isoniazid results in increased bile acid metabolic process] which results in increased abundance of Glycocholic Acid, in Serum (PMID 32673658)
- obeticholic acid inhibits the reaction [[Isoniazid results in increased bile acid metabolic process] which results in increased abundance of Glycocholic Acid], in Liver (PMID 32673658)
- [Tetrachlorodibenzodioxin results in increased bile acid metabolic process] which results in decreased abundance of Glycocholic Acid, in Liver (PMID 28487374)
- [Tetrachlorodibenzodioxin results in increased bile acid metabolic process] which results in decreased abundance of Glycocholic Acid, in Serum (PMID 28487374)
- [Tobramycin affects bile acid metabolic process] which results in decreased metabolism of Glycocholic Acid, in Feces (PMID 36074177)
- [Troglitazone results in decreased bile acid secretion] which results in increased abundance of Glycocholic Acid, in Serum (PMID 29146462)
- [bromobenzene affects lipid metabolic process] which results in decreased abundance of Glycocholic Acid, in Plasma (PMID 32479839)
- [furan affects regulation of bile acid metabolic process] which results in increased abundance of Glycocholic Acid, in Liver (PMID 27402187)
- [Caffeine affects regulation of metabolic process] which results in decreased abundance of Glycocholic Acid, in Serum (PMID 31568846)
- [Soot affects regulation of metabolic process] which results in decreased abundance of Glycocholic Acid, in Serum (PMID 31437482)
- [ammonium 2,3,3,3-tetrafluoro-2-(heptafluoropropoxy)-propanoate affects steroid metabolic process] which results in decreased abundance of Glycocholic Acid, in Liver (PMID 38583503)
- [Ethanol affects steroid metabolic process] which results in increased abundance of Glycocholic Acid, in Serum (PMID 38341112)
- wuji wan formula inhibits the reaction [[Ethanol affects steroid metabolic process] which results in increased abundance of Glycocholic Acid], in Serum (PMID 38341112)
